Pathway: L-arginine degradation via AST pathway
Organism: Burkholderia cenocepacia (strain HI2424)

Class: Amino-acid degradation

Sub-pathway: L-glutamate and succinate from L-arginine
Step 2 of 5: N-succinylarginine dihydrolase, gene astB (Bcen2424_1184), UniProt A0K609, EC 3.5.3.23
  N(2)-succinyl-L-arginine + 2 H2O + 2 H(+) = N(2)-succinyl-L-ornithine + 2 NH4(+) + CO2 [RHEA:19533]
  Evidence for the pathway: by sequence model
Step 4 of 5: N-succinylglutamate 5-semialdehyde dehydrogenase, gene astD (Bcen2424_1183), UniProt A0K608, EC 1.2.1.71
  N-succinyl-L-glutamate 5-semialdehyde + NAD(+) + H2O = N-succinyl-L-glutamate + NADH + 2 H(+) [RHEA:10812]
  Evidence for the pathway: by sequence model
Step 5 of 5: Succinylglutamate desuccinylase, gene astE (Bcen2424_1185), UniProt A0K610, EC 3.5.1.96
  N-succinyl-L-glutamate + H2O = L-glutamate + succinate [RHEA:15169]
  Cofactors: Zn(2+)
  Function: Transforms N(2)-succinylglutamate into succinate and glutamate.
  Evidence for the pathway: by sequence model
